Curated chemical-gene interactions, Comparative Toxicogenomics Database
Organism: Xenopus laevis

The compound results in increased expression of mRNA:
- DIO1.L, DIO3.L, KLF9.L, THIBZ.S, THRB (PMID 22968643)

The compound results in decreased expression of mRNA:
- PCNA.S (PMID 22968643)

Effects on cell and tissue processes:
- the compound results in decreased cell population proliferation, in Embryo, Nonmammalian, Brain, Neural Stem Cells (PMID 22968643)
- the compound affects mitotic cell cycle, in Embryo, Nonmammalian, Brain, Cell Nucleus (PMID 22968643)

Compound: 2-(4-(4-hydroxy-3-isopropyl-5-((4-nitrophenyl)ethynyl)benzyl)-3,5-dimethylphenoxy)acetic acid (MeSH C000611322)
